Organism: Homo sapiens
Assembly: Heterotrimer

Components:
1. STK11 (Serine/threonine-protein kinase STK11, UniProt Q15831), 1 copy
2. STRADA (STE20-related kinase adapter protein alpha, UniProt Q7RTN6), 1 copy
3. CAB39L (Calcium-binding protein 39-like, UniProt Q9H9S4), 1 copy

Disease: A germ cell tumor arising from the testis. Representative examples include teratoma, seminoma, embryonal carcinoma, and yolk sac tumor [EFO:1000566].; Peutz-Jeghers syndrome (PJS) is an inherited gastrointestinal disorder characterized by development of characteristic hamartomatous polyps throughout the gastrointestinal (GI) tract, and by mucocutaneous pigmentation. PJS carries a considerably increased risk of GI and extra-GI malignancies. [MONDO:0008280]
EC: 2.7.11.1
Rhea reactions: RHEA:17989, RHEA:46608
Reactome: R-HSA-380967
hu.MAP: huMAP3_01132.1
Evidence: biological system reconstruction evidence based on paralogy evidence used in manual assertion (ECO:0005546)
References: PMID 19892943

Complex: LKB1-STRAD-MO25 serine/threonine protein kinase complex, CAB39L-STRADA variant
Complex Portal accession: CPX-2431
Also called: STK11:MO25:STRAD complex

Serine/threonine protein kinase complex which directly phosphorylates adenosine monophosphate-activated protein kinase (AMPK) family members on the T-loop thereby activating them. Couples cellular growth and division to the availability of cellular energy. by activating the AMP kinases when energy levels are low, inhibiting signalling pathways that promote proliferation

Properties: STRADA binds to STK11/LKB1 as a pseudo-substrate in an active conformation stabilized by CAB39/MO25 and ATP. The pseudokinase domain of STRADA binds to the kinase domain of STK11. The horseshoe-shaped CAB39L acts as a scaffold for assembly of the heterotrimer, by binding both STK11 and STRADA through highly conserved residues on the concave face of its helical repeats The binding of CAB39L to STK11 positions the STK11 activation loop in an optimally active conformation competent for phosphorylating substrates. RAS/SKP2 (Q13309)-mediated K63-linked polyubiquitination of STK11 also regulates STK11 activity by maintaining the integrity of the LKB1-STRAD-MO25 complex. CAB39L and STRADA anchor LKB1 in the cytoplasm, excluding it from the nucleus.

Gene Ontology: protein serine/threonine kinase activity (GO:0004674); cytoplasm (GO:0005737); serine/threonine protein kinase complex (GO:1902554)